Organism: Homo sapiens
Source: CORUM
Cell line: SW480 cells
Purification: coimmunoprecipitation
Reference: PMID 8798654

Subunits (2):
- ITGA9 (integrin subunit alpha 9): Integrin alpha-9
- ITGB1 (integrin subunit beta 1): Integrin beta-1

Complex: ITGA9-ITGB1 complex
Cells expressing alpha9-beta1 attach and spread equally well, and also proliferate, but significantly less than do cells expressing alpha(v)beta3.
Synonyms: alpha9-beta1 integrin complex
Functions: protein binding; cell adhesion; integrin complex; cell growth
